Organism: Homo sapiens

Complexes listed under this subunit:
1. [this subunit] RNA-binding homodimer: [this subunit] x2 [ComplexPortal; PMID 30765518, 7489725, 14755292, 17850748, 32878499]

Subunit: FXR2